MNXR145590: L-methionine-S-oxide reductase

Reaction: L-methionine (S)-S-oxide (MNXM1106045) + Thioredoxin (MNXM741334) = thioredoxin disulfide (MNXM729076) + L-methionine (MNXM738804) + H2O (WATER)
Not balanced or not checked.
Compounds:
- L-methionine (S)-S-oxide (MNXM1106045; chebi:58772), C5H11NO3S, charge 0, SMILES C[S@](=O)CC[C@H]([NH3+])C(=O)[O-]
- Thioredoxin (MNXM741334; keggC:C00342), C10H14N4O4S2*4, charge 0, SMILES [*]N[C@@H](CS)C(=O)N[C@@H]([*])C(=O)N[C@@H]([*])C(=O)N[C@@H](CS)C([*])=O
- thioredoxin disulfide (MNXM729076; chebi:18191), C6H8N2O2S2*4, charge 0, SMILES [*]N[C@@H](CSSC[C@H](N[*])C([*])=O)C([*])=O
- L-methionine (MNXM738804; chebi:57844), C5H11NO2S, charge 0, SMILES CSCC[C@H]([NH3+])C(=O)[O-]
- H2O (WATER; mnx:WATER), H2O, charge 0, SMILES [H]O[H]
EC numbers: 1.8.4.13 (L-methionine (S)-S-oxide reductase); 1.8.4.14 (L-methionine (R)-S-oxide reductase)

The same reaction in each source database:
- BiGG METSOXR1 (L-methionine-S-oxide reductase): H2O H2O + L-Methionine + Oxidized thioredoxin = L-Methionine Sulfoxide + Reduced thioredoxin
